Simplified model of nutrient signaling pathways influencing metabolic responses
High Fat Diet Induced Obesity and Nutrient Sensing TOR Signaling. Sean Oldham. Trends Endocrinol Metab. ;22(2):45-52. PMC3035994, F1

Simplified model of nutrient signaling pathways influencing metabolic responses. InR and TOR pathway components are virtually all unique orthologous genes in Drosophila. TOR signaling also receives inputs from the energy sensing AMPK. Future studies will elucidate how the components of the InR-TOR signaling pathway modulate fat accumulation due to high levels of dietary fats, using the versatility and genetic simplicity of the Drosophila model. Unlike the complexity and interrelation between these pathways in mammals, Drosophila is ideal to study their role in controlling complex traits like HFD effects on disease.

Possible Homo sapiens genes, matched automatically to the figure's text: PTEN, RHEB, TSC2, TSC1
